# two-component response regulator ColR probable two-component response regulator (colR, PA4381)

Organism: Pseudomonas aeruginosa PAO1
Location: Cytoplasmic
General function: regulation of transcription, DNA-templated, phosphorelay signal transduction system, cellular response to antibiotic
Specific function: DNA binding

## Gene Ontology
Function: DNA binding
Process: regulation of transcription, DNA-templated; phosphorelay signal transduction system; cellular response to antibiotic